Carbohydrate Metabolism in Staphylococcus aureus subsp. aureus N315
Subsystem of iSB619, a genome-scale metabolic model of Staphylococcus aureus subsp. aureus N315. It holds 7 reactions and 9 genes.

reaction | equation | compartment | EC | gene rule | PMID
Acetolactate decarboxylase | (S)-2-Acetolactate + H+ -> R Acetoin + CO2 | cytosol | 4.1.1.5 | SA_RS13700 or SA_RS11555 | -
N-acetylglucosamine-6-phosphate deacetylase | N-Acetyl-D-glucosamine 6-phosphate + H2O <-> Acetate + D-Glucosamine 6-phosphate | cytosol | 3.5.1.25 | SA_RS03745 | -
Glucosamine-6-phosphate deaminase | D-Glucosamine 6-phosphate + H2O -> D-Fructose 6-phosphate + Ammonium | cytosol | 3.5.99.6 | SA_RS03065 | -
Acylphosphatase (2) | Acetyl phosphate + H2O -> Acetate + H+ + Phosphate | cytosol | 3.6.1.7 | SA_RS07020 | -
Trehalose-6-phosphate hydrolase | H2O + Alpha,alpha'-Trehalose 6-phosphate -> D-Glucose 6-phosphate + D-Glucose | cytosol | 3.2.1.93, 3.2.1.122 | SA_RS02465 | -
UDP-N-acetylglucosamine 1-carboxyvinyltransferase | Phosphoenolpyruvate + UDP-N-acetyl-D-glucosamine -> Phosphate + UDP-N-acetyl-3-O-(1-carboxyvinyl)-D-glucosamine | cytosol | 2.5.1.7 | SA_RS10945 or SA_RS11070 | -
Undecaprenol kinase (reversible) | ATP + Undecaprenol -> ADP + H+ + Undecaprenyl phosphate | cytosol | - | SA_RS03650 | -

Genes: SA_RS13700, SA_RS11555, SA_RS03745, SA_RS07020, SA_RS03065, SA_RS02465, SA_RS10945, SA_RS11070, SA_RS03650